Pathway figure: Cell cycle pathway gene expression
Paper: Gene expression profiling supports the hypothesis that human ovarian surface epithelia are multipotent and capable of serving as ovarian cancer initiating cells. Nathan J Bowen, et al. BMC Med Genomics. 2009;2:71-71. PMC2806370, F2
Candidate Homo sapiens genes, from OCR of the figure and alias matching: TGFB1, BMP2, TGFB2, TGFBR2, SMC1A, TGFBR3, EP300, BUB1, ESPL1, MDM2, ATR, PRKDC, BUB3, SMAD3, GSK3B, ATM, MPEG1, SMAD4, SKP1, PTTG2, SKP2, PTTG1, RB1, TP53, BUB1B, CHEK1, CHEK2, CDKN1B, GADD45A, YWHAG, CDC20, PCNA, CDC25A, CDC25C, CCND1, CCND3, CCNE2, CCNA1, CCNB1, CCNA2, CCND2, CCNE1, CCNB2, CCNH, CDK4, CDK2, CCNB3, CDK6, PLK1, CDC6, CDH1, ABL1, WEE1, PKMYT1, RBL1, CDC14A, CDC7, TBC1D8, ANAPC1, ANAPC10, APC2, CDC16, ANAPC11, ANAPC4, ANAPC7, CDC27, CDC23, UBE2F
Candidate Mus musculus genes, from OCR of the figure and alias matching: Tgfb1, Bmp2, Tgfb2, Tgfbr2, Smc1a, Tgfbr3, Ep300, Bub1, Espl1, Mdm2, Atr, Prkdc, Bub3, Smad3, Gsk3b, Atm, Mpeg1, Smad4, Skp1, Skp2, Rb1, Bub1b, Chek1, Chek2, Gadd45a, Ywhag, Cdc20, Pcna, Cdc25a, Cdc25c, Ccnd1, Ccnd3, Ccne2, Ccna1, Ccnb1, Ccna2, Ccnd2, Ccne1, Ccnb2, Ccnh, Cdk4, Cdk2, Ccnb3, Cdk6, Plk1, Cdc6, tu, Cdh1, Abl1, Wee1, Pkmyt1, Rbl1, Cdc14a, Cdc7, Tbc1d8, Mcm3, Mcm2, Anapc1, Anapc10, Mcm4, Apc2, Cdc16, Anapc11, Mcm6, Mcm7, Anapc4, Anapc7, Cdc27, Cdc23, E2f6, E2f1, Hdac1, E2f2, Ube2f, Hdac2, Hdac6, E2f3, Hdac3, E2f4, Hdac4, E2f5

Caption: Cell cycle pathway gene expression. Shown is a GenMAPP http://www.genmapp.org rendering of a modified KEGG (Kyoto Encyclopedia of Genes and Genomes, http://www.genome.jp/kegg/) schematic of cell cycle pathway genes. Genes significantly overexpressed in CEPI relative to OSE are colored red. The execution of the cell cycle is depicted from left to right and individual phases identified below by I- beam brackets. Genes involved in maintaining G1 are generally under-expressed in CEPI while genes involved in G1 to S progression, G2, and M are over-expressed.
